EC 4.2.1.54: lactoyl-CoA dehydratase (BRENDA)
Reaction: (R)-lactoyl-CoA = acryloyl-CoA + H2O
Class: Lyases > Carbon-oxygen lyases > Hydro-lyases
Synonyms: dehydratase, lactoyl-coenzyme A, lactoyl coenzyme A dehydratase, lactyl-coenzyme A dehydrase, lactyl CoA dehydratase, acrylyl coenzyme A hydratase, lactyl-CoA dehydrase, (R)-lactyl-CoA dehydratase, lactyl-CoA dehydratase, LCD, lcdA, lactoyl-CoA dehydratase subunit alpha
BRENDA pathways: alanine metabolism
MetaCyc pathways: pyruvate fermentation to propanoate II (acrylate pathway)
KEGG pathways: Microbial metabolism in diverse environments; Propanoate metabolism

Protein in Anaerotignum propionicum: studied in [Schweiger 1984, Kuchta 1986, Hofmeister 1992, Brunelle 1993, Kandasamy 2013]; lcdA (G3KIM4) (subunit alpha) [Reichardt 2014]
Reaction and mechanism in Anaerotignum propionicum: (R)-lactoyl-CoA = acryloyl-CoA + H2O (3Si hydrogen is removed, no radical mechanism) [Hofmeister 1992]; (R)-lactoyl-CoA = acryloyl-CoA + H2O (addition in the reverse direction is syn) [Brunelle 1993]
Natural substrates and products in Anaerotignum propionicum: lactoyl-CoA + H2O -> ? [Hofmeister 1992]; (R)-lactoyl-CoA -> acryloyl-CoA + H2O [Kandasamy 2013, Reichardt 2014]
Substrates and products in Anaerotignum propionicum: acrylyl-CoA + H2O <=> lactoyl-CoA [Kuchta 1986]; crotonoyl-CoA + H2O <=> 2-hydroxybutyryl-CoA [Kuchta 1986]; lactoyl-CoA <=> acrylyl-CoA [Kuchta 1986, Brunelle 1993]; (2R)-2-hydroxybutyryl-CoA -> crotonyl-CoA + H2O (stereospecific elimination of the 3Si hydrogen) [Hofmeister 1992]; acrylyl-CoA + H2O -> lactoyl-CoA [Brunelle 1993]
Cofactors in Anaerotignum propionicum: flavin (component EII contains flavin) [Kuchta 1986, Brunelle 1993]
Metals and ions in Anaerotignum propionicum: Fe-S (component EII contains two Fe-S clusters one 4Fe-4S type, one 3Fe-3/4S type, the loss of Fe does not affect catalytic activity) [Kuchta 1986]
Specific activity in Anaerotignum propionicum: strict anaerobic conditions [Schweiger 1984, Kuchta 1986, Hofmeister 1992]; 0.031 µmol/min/mg (recombinant enzyme, pH and temperature not specified in the publication) [Kandasamy 2013]
Storage in Anaerotignum propionicum: 4°C, anaerobic storage, 4 mM (NH4)2SO4, stable for at least 4 months [Kuchta 1986]
Oxidation stability in Anaerotignum propionicum: exposure to O2 for 24 h causes complete inactivation [Kuchta 1986]
Cloning in Anaerotignum propionicum: expressed in Escherichia coli Rosetta-gami 2(DE3)pLysS cells [Kandasamy 2013]
Names used in Anaerotignum propionicum: LCD [Kandasamy 2013]; lactoyl-CoA dehydratase subunit alpha [Reichardt 2014]; lcdA [Reichardt 2014]

Protein in Megasphaera elsdenii: studied in [Baldwin 1966, Baldwin 1965, Reichardt 2014]
Natural substrates and products in Megasphaera elsdenii: lactoyl-CoA + H2O -> ? (enzyme in the pathway of propionate formation) [Baldwin 1965]; (R)-lactoyl-CoA -> acryloyl-CoA + H2O [Reichardt 2014]
Substrates and products in Megasphaera elsdenii: acrylyl-CoA + H2O -> lactoyl-CoA [Baldwin 1966, Baldwin 1965]; crotonoyl-CoA + H2O -> 2-hydroxybutyryl-CoA [Baldwin 1966]
Cofactors in Megasphaera elsdenii: ATP (required, no stoichiometric hydrolysis of ATP) [Baldwin 1965]
Metals and ions in Megasphaera elsdenii: Mg2+ (required) [Baldwin 1965]
Specific activity in Megasphaera elsdenii: 6.9 µmol/min/mg [Baldwin 1966]
Subunits in Megasphaera elsdenii: polymer (enzyme consists of two proteins, EI and EII, neither of the two can catalyze the reaction alone, EI: 27000, EII: x * 41000 + x * 48000, SDS-PAGE) [Baldwin 1965]
Molecular weight in Megasphaera elsdenii: 41000 Da (enzyme consists of two proteins, EI and EII, neither of the two can catalyze the reaction alone, EI: 27000, EII: x * 41000 + x * 48000, SDS-PAGE) [Baldwin 1965]; 48000 Da (enzyme consists of two proteins, EI and EII, neither of the two can catalyze the reaction alone, EI: 27000, EII: x * 41000 + x * 48000, SDS-PAGE) [Baldwin 1965]; 1000000 Da (enzyme consists of two proteins, EI and EII, neither of the two can catalyze the reaction alone, EI: 27000 Da, EII: 10000000 Da, gel filtration) [Baldwin 1965]
pH optimum in Megasphaera elsdenii: 7.5-8 [Baldwin 1966]; 8 [Baldwin 1965]
Stability in Megasphaera elsdenii: very unstable during purification [Baldwin 1966]
Storage in Megasphaera elsdenii: -15°C, crude extract relatively stable [Baldwin 1966]
Purification in Megasphaera elsdenii: partial [Baldwin 1966, Baldwin 1965]
Names used in Megasphaera elsdenii: lactoyl-CoA dehydratase subunit alpha [Reichardt 2014]; lcdA [Reichardt 2014]

Protein in butyrate-producing bacterium SS3/4 / Clostridioides difficile / Clostridium botulinum / Clostridium novyi / Clostridium sp. / Coprococcus catus / Enterocloster asparagiformis / [Clostridium] symbiosum: studied in [Reichardt 2014]
Natural substrates and products in butyrate-producing bacterium SS3/4 / Clostridioides difficile / Clostridium botulinum / Clostridium novyi / Clostridium sp. / Coprococcus catus / Enterocloster asparagiformis / [Clostridium] symbiosum: (R)-lactoyl-CoA -> acryloyl-CoA + H2O [Reichardt 2014]
Names used in butyrate-producing bacterium SS3/4 / Clostridioides difficile / Clostridium botulinum / Clostridium novyi / Clostridium sp. / Coprococcus catus / Enterocloster asparagiformis / [Clostridium] symbiosum: lactoyl-CoA dehydratase subunit alpha [Reichardt 2014]; lcdA [Reichardt 2014]

Protein in Anaerotignum propionicum DSM 1682: studied in [Kandasamy 2013]; lcdA (G3KIM4) (subunit alpha) [Reichardt 2014]
Natural substrates and products in Anaerotignum propionicum DSM 1682: (R)-lactoyl-CoA -> acryloyl-CoA + H2O [Kandasamy 2013, Reichardt 2014]

Protein in Clostridioides difficile 630 / Clostridium botulinum A2 / Clostridium botulinum C Eklund / Clostridium novyi NT / Clostridium sp. M62/1 / Clostridium sp. MSTE9 (cluster XIVb) / Coprococcus catus GD/7 / Enterocloster asparagiformis DSM 15981 / Megasphaera elsdenii LC1 DSM 20460T / [Clostridium] symbiosum WAL-14163: studied in [Reichardt 2014]
Natural substrates and products in Clostridioides difficile 630 / Clostridium botulinum A2 / Clostridium botulinum C Eklund / Clostridium novyi NT / Clostridium sp. M62/1 / Clostridium sp. MSTE9 (cluster XIVb) / Coprococcus catus GD/7 / Enterocloster asparagiformis DSM 15981 / Megasphaera elsdenii LC1 DSM 20460T / [Clostridium] symbiosum WAL-14163: (R)-lactoyl-CoA -> acryloyl-CoA + H2O [Reichardt 2014]

References:
[Baldwin 1966] Baldwin, R.L.; Wood, W.A. Lactyl-CoA dehydrase (1966), Methods Enzymol., 9, 683-685.
[Baldwin 1965] Baldwin, R.L.; Wood, W.A.; Emery, R.S. Lactate metabolism by Peptostreptococcus elsdenii: evidence for lactyl coenzyme A dehydrase (1965), Biochim. Biophys. Acta, 97, 202-213.
[Schweiger 1984] Schweiger, G.; Buckel, W. On the dehydration of (R)-lactate in the fermentation of alanine to propionate by Clostridium propionicum (1984), FEBS Lett., 171, 79-84.
[Kuchta 1986] Kuchta, R.D.; Hanson, G.R.; Holmquist, B.; Abeles, R.H. Fe-S centers in lactyl-CoA dehydratase (1986), Biochemistry, 25, 7301-7307.
[Hofmeister 1992] Hofmeister, A.E.M.; Buckel.W. (R)-lactyl-CoA dehydratase from Clostridium propionicum. Stereochemistry of the dehydration of (R)-2-hydroxybutyryl-CoA to crotonyl-CoA (1992), Eur. J. Biochem., 206, 547-552.
[Brunelle 1993] Brunelle, S.L.; Abeles, R.H. The stereochemistry of hydration of acrylyl-CoA catalyzed by lactyl-CoA dehydratase (1993), Bioorg. Chem., 21, 118-126.
[Kandasamy 2013] Kandasamy, V.; Vaidyanathan, H.; Djurdjevic, I.; Jayamani, E.; Ramachandran, K.; Buckel, W.; Jayaraman, G.; Ramalingam, S. Engineering Escherichia coli with acrylate pathway genes for propionic acid synthesis and its impact on mixed-acid fermentation (2013), Appl. Microbiol. Biotechnol., 97, 1191-1200.
[Reichardt 2014] Reichardt, N.; Duncan, S.H.; Young, P.; Belenguer, A.; McWilliam Leitch, C.; Scott, K.P.; Flint, H.J.; Louis, P. Phylogenetic distribution of three pathways for propionate production within the human gut microbiota (2014), ISME J., 8, 1323-1335.